MNXR96008: R group artificial flux

Reaction: FADH2 [side 1] + (9Z)-hexadecenoyl-CoA [side 2] = FAD [side 1] + R group 4 Coenzyme A [side 2]
Not balanced or not checked. Transport between compartments.
Compounds:
- FADH2 (MNXM1105762; chebi:58307), C27H33N9O15P2, charge -2, SMILES CC1=CC2=C(C=C1C)N(C[C@H](O)[C@H](O)[C@H](O)COP(=O)([O-])OP(=O)([O-])OC[C@H]1O[C@@H](N3C=NC4=C3N=CN=C4N)[C@H](O)[C@@H]1O)C1=C(N2)C(=O)NC(=O)N1
- (9Z)-hexadecenoyl-CoA (MNXM1364251; chebi:61540), C37H60N7O17P3S, charge -4, SMILES CCCCCC/C=C\CCCCCCCC(=O)SCCNC(=O)CCNC(=O)[C@H](O)C(C)(C)COP(=O)([O-])OP(=O)([O-])OC[C@H]1O[C@@H](N2C=NC3=C2N=CN=C3N)[C@H](O)[C@@H]1OP(=O)([O-])[O-]
- FAD (MNXM1364149; chebi:57692), C27H33N9O15P2, charge 0, SMILES CC1=CC2=C(C=C1C)N(C[C@H](O)[C@H](O)[C@H](O)COP(=O)(O)OP(=O)(O)OC[C@H]1O[C@@H](N3C=NC4=C3N=CN=C4N)[C@H](O)[C@@H]1O)C1=NC(=O)NC(=O)C1=N2
- R group 4 Coenzyme A (MNXM162708; biggM:R4coa_cho)

The same reaction in each source database:
- BiGG ARTFR41_cho (R group artificial flux): Flavin adenine dinucleotide oxidized [mitochondrion] + R group 4 Coenzyme A [cytosol] = Hexadecenoyl-CoA (n-C16:1CoA) [cytosol] + Flavin adenine dinucleotide reduced [mitochondrion]
